MNXR153704: Spontaneous conversion

Reaction: L-glutamate 5-semialdehyde = (S)-1-pyrroline-5-carboxylate
Not balanced or not checked.
Compounds:
- L-glutamate 5-semialdehyde (MNXM1093051; chebi:58066), C5H9NO3, charge 0, SMILES [NH3+][C@@H](CCC=O)C(=O)[O-]
- (S)-1-pyrroline-5-carboxylate (MNXM1105060; chebi:17388), C5H6NO2, charge -1, SMILES O=C([O-])[C@@H]1CCC=N1

The same reaction in each source database:
- ModelSEED rxn11220 (Spontaneous conversion; U66): L-Glutamate5-semialdehyde = 1-Pyrroline-5-carboxylate
- ModelSEED rxn39066 (Spontaneous conversion; U67): L-Glutamate5-semialdehyde = 1-Pyrroline-5-carboxylate
